A lipid-related gene of Mus musculus (LIPID MAPS Proteome Database).

Catalytic Activity: CDP-choline + 1,2-diacyl-sn-glycerol = CMP + a phosphatidylcholine.
Catalytic Activity: CDP-ethanolamine + 1,2-diacyl-sn-glycerol = CMP + a phosphatidylethanolamine.
Cofactor: Name=Mg(2+); Xref=ChEBI:CHEBI:18420; Evidence={ECO:0000250}; Name=Mn(2+); Xref=ChEBI:CHEBI:29035; Evidence={ECO:0000250};
Function: Catalyzes both phosphatidylcholine and phosphatidylethanolamine biosynthesis from CDP-choline and CDP- ethanolamine, respectively. Involved in protein-dependent process of phospholipid transport to distribute phosphatidyl choline to the lumenal surface. Has a higher cholinephosphotransferase activity than ethanolaminephosphotransferase activity (By similarity). {ECO:0000250}.
Pathway: Phospholipid metabolism; phosphatidylcholine biosynthesis; phosphatidylcholine from phosphocholine: step 2/2.
Pathway: Phospholipid metabolism; phosphatidylethanolamine biosynthesis; phosphatidylethanolamine from ethanolamine: step 3/3.
Similarity: Belongs to the CDP-alcohol phosphatidyltransferase class-I family. {ECO:0000305}.
Subcellular Location: Endoplasmic reticulum membrane {ECO:0000250}; Multi-pass membrane protein {ECO:0000250}. Nucleus membrane {ECO:0000250}; Multi-pass membrane protein {ECO:0000250}.
KEGG pathways: Ether lipid metabolism; Glycerophospholipid metabolism; Metabolic pathways; Phosphatidylcholine (PC) biosynthesis, choline => PC; Phosphatidylethanolamine (PE) biosynthesis, ethanolamine => PE
BioCyc pathways: choline biosynthesis III; phosphatidylcholine biosynthesis I; phosphatidylethanolamine biosynthesis II
Reactome pathways: Glycerophospholipid biosynthesis; Metabolism; Metabolism of lipids and lipoproteins; Phospholipid metabolism; Synthesis of PC; Synthesis of PE
GO function: diacylglycerol cholinephosphotransferase activity (IEA); ethanolaminephosphotransferase activity (IEA); metal ion binding (IEA); phosphotransferase activity, for other substituted phosphate groups (IDA)
GO process: phosphatidylcholine biosynthetic process (IDA); phosphatidylethanolamine biosynthetic process (IEA)
GO component: endoplasmic reticulum membrane (IDA); integral component of membrane (IEA); nucleus (IEA)
Domains: CDP-alcohol phosphatidyltransferase; Choline/ethanolamine phosphotransferase

Together, these records describe Cept1, choline/ethanolaminephosphotransferase 1 (Mus musculus).